F2 (coagulation factor II (thrombin))
Signalling relations curated in SPIKE. Organism: Homo sapiens.

Member of: activated thrombin:thrombomodulin (complex); thrombin:antithrombin III:heparin (complex)
Upstream: F10 activates (+) F2. Extracted automatically from Kegg XML filespath:hsa04610
Upstream: A2M inhibits (-) F2. Extracted automatically from Kegg XML filespath:hsa04610
Upstream: SERPIND1 inhibits (-) F2. Extracted automatically from Kegg XML filespath:hsa04610
Upstream: SERPINC1 inhibits (-) F2. Extracted automatically from Kegg XML filespath:hsa04610
Upstream: SERPINA5 inhibits (-) F2. Extracted automatically from Kegg XML filespath:hsa04610
Upstream: HNF4A regulates (effect not stated) F2 by transcription regulation [Ceelie 2003, PMID 12911579]
Downstream: F2 activates (+) F13A1 [Achyuthan 1998, PMID 9546612]
Downstream: F2 activates (+) F2R. Extracted automatically from Kegg XML filespath:hsa04610
Downstream: F2 activates (+) THBD. Extracted automatically from Kegg XML filespath:hsa04610
Downstream: F2 activates (+) F9. Extracted automatically from Kegg XML filespath:hsa04610
Downstream: F2 activates (+) F11. Extracted automatically from Kegg XML filespath:hsa04610
Interacts with: THBD (Y2H) [PMID 17145710]; GP1BA (Y2H) [PMID 17145710]; SERPINE1 (IP) [PMID 16713569]; SERPINC1 (Y2H) [PMID 17145710]